Compound: Ectocarpen
KEGG compound C16993

## Properties
* Formula: C11H16
* Exact mass: 148.1252
* Mol weight: 148.24

## Cross-references
* CAS: 33156-93-3
* PubChem: 96023479
* ChEBI: 80847
* KNApSAcK: C00000248
* NIKKAJI: J19.446H J591.450G
